Reaction: propanoate (MNXM1094052) [side 1] + 2-hydroxybutanoate (MNXM1363880) [side 2] = propanoate (MNXM1094052) [side 2] + 2-hydroxybutanoate (MNXM1363880) [side 1]
Mass and charge balanced. Transport between compartments.
Compounds:
- propanoate (MNXM1094052; chebi:17272), C3H5O2, charge -1, SMILES CCC(=O)[O-]
- 2-hydroxybutanoate (MNXM1363880; chebi:64552), C4H7O3, charge -1, SMILES CCC(O)C(=O)[O-]

The same reaction in each source database:
- BiGG: Propionate (n-C3:0) [cytosol] + 2 Hydroxybutyrate C4H7O3 [extracellular] = Propionate (n-C3:0) [extracellular] + 2 Hydroxybutyrate C4H7O3 [cytosol]

Names: Major Facilitator(MFS)
EC numbers: 2.A.1.13.1
Source identifiers: BiGG r2089
MetaNetX MNXR143450
